Coenzyme A biosynthesis in Acetobacter fabarum
Subsystem of Ankrah2021 - Genome scale metabolic model of Drosophila gut microbe Acetobacter fabarum (BioModels MODEL2002040002), a genome-scale metabolic model of Acetobacter fabarum. It holds 4 reactions and 3 genes.

1. Phosphopantothenate-cysteine ligase, EC 6.3.2.5
   D-4-Phosphopantothenate + CTP + L-Cysteine => N-((R)-4-Phosphopantothenoyl)-L-cysteine + CMP + H+ + Diphosphate  (cytoplasm)
   Genes: HK20_01655

2. Phosphopantothenoylcysteine decarboxylase, EC 4.1.1.36
   N-((R)-4-Phosphopantothenoyl)-L-cysteine + H+ => CO2 + Pantetheine 4-phosphate  (cytoplasm)
   Genes: HK20_01655

3. Pantetheine-phosphate adenylyltransferase, EC 2.7.7.3
   ATP + H+ + Pantetheine 4-phosphate => Dephospho-CoA + Diphosphate  (cytoplasm)
   Genes: HK20_07855

4. Dephospho-CoA kinase, EC 2.7.1.24
   ATP + Dephospho-CoA => ADP + Coenzyme A + H+  (cytoplasm)
   Genes: HK20_10585